Complex: IgM - Ig lambda 6 immunoglobulin complex, constant regions
Organism: Homo sapiens
Complex Portal accession: CPX-6926
Also called: IgM antibody complex
Assembly: Heterotetramer

Membrane-bound or secreted glycoprotein produced by B lymphocytes. In the recognition phase of humoral immunity, the membrane-bound immunoglobulins serve as receptors which, upon binding of a specific antigen, trigger the clonal expansion and differentiation of B lymphocytes into immunoglobulin-secreting plasma cells. Secreted immunoglobulins (also known as antibodies) mediate the effector phase of humoral immunity, which results in the elimination of bound antigens. The membrane-bound form is found in the majority of normal B-cells alongside with IgD. The soluble form, which represents about 30% of the total serum immunoglobulins, is found almost exclusively as a homopentamer. IgM and IgD molecules present on B cells have identical V regions and antigen-binding sites. IgM antibodies are associated with a primary immune response.

Properties: Immunoglobulins consist of two heavy (H) and two light (L) chain subunits. All subunits both contain extracellular constant and variable domains; the variable domains are omitted from this entry as they are unique to each B cell. The antigen binding site is formed by three regions of sequence variability (the complementarity determining regions, or CDRs) of one heavy chain pairing with the three CDRs of its associated light chain. The variable domains are assembled by a process called V-(D)-J rearrangement and can then be subjected to somatic hypermutations which, after exposure to antigen and selection, allow affinity maturation for a particular antigen. Thus, each immunoglobulin has two antigen binding sites with remarkable affinity for a specific antigen. Pentameric IgM is formed by single IgM units linking to each other by disulfide bonds in the CH4 region. The pentamer also contains a polypeptide chain, the J-chain (P01591), which is bound to two of the monomers by means of a disulfide bond. The J-chain facilitates secretion at mucosal surfaces.

Gene Ontology: plasma membrane (GO:0005886); adaptive immune response (GO:0002250); antigen binding (GO:0003823); immunoglobulin receptor binding (GO:0034987); IgM immunoglobulin complex (GO:0071753); B cell receptor signaling pathway (GO:0050853); extracellular space (GO:0005615)

Components:
- IGHM (Immunoglobulin heavy constant mu, UniProt P01871), 2 copies
- IGLC6 (Immunoglobulin lambda constant 6, UniProt P0CF74), 2 copies

Reactome: R-HSA-983673
Evidence: biological system reconstruction evidence based on inference from background scientific knowledge used in manual assertion (ECO:0005547)
References: PMID 20176268